Organism: Homo sapiens

Steps:

1. RIPK1 variant is not cleaved by CASP8
Failed reaction: it does not take place, and no products form. Normal inputs: TRADD:TRAF2:RIPK1 variant:FADD
Compartment: cytosol
Defective catalyst: active caspase-8, lacking its normal cysteine-type endopeptidase activity (active unit: Caspase-8 dimer) (EC 3.4.22.-)
Activation of receptor-interacting serine/threonine-protein kinase 1 (RIPK1) controls tumor necrosis factor receptor (TNFR)- and pattern recognition receptors-mediated apoptosis, necroptosis and inflammatory pathways. RIPK1 activity is regulated post-translationally by ubiquitylation and phosphorylation events, as well as by caspase-8 (CASP8)-mediated cleavage. CASP8 facilitates the cleavage of human and mouse RIPK1 after residues D324 and D325, respectively and prevents caspase-8-dependent apoptosis and RIPK1:RIPK3-dependent necroptosis (Lin Y et al. 1999; Hopkins-Donaldson S et al. 2000; Newton K et al. 2019; Zhang X et al. 2019; Lalaoui N et al. 2020). The dominantly inherited mutations D324N, D324H, D324V and D324Y in RIPK1 prevent CASP8 from cleaving the mutated protein, thereby promoting activation of RIPK1 and leading to an autoinflammatory response in humans (Tao P et al. 2020; Lalaoui N et al. 2020).
Where:
  TRADD:TRAF2:RIPK1 variant:FADD = complex of 3 TRAF2, 3 TRADD, non-cleavable RIPK1 variants, 2 FADD
  non-cleavable RIPK1 variants = any of RIPK1 D324N, RIPK1 D324H, RIPK1 D324V, RIPK1 D324Y
  active caspase-8 = complex of 2 Caspase-8 dimer
  Caspase-8 dimer = complex of CASP8(385-479), CASP8(217-374)
PMID: 31511692, 30867408, 31827280, 10521396, 10969767, 31827281

Genes (sub-pathways included) (7): CASP8, FADD, MLKL, RIPK1, RIPK3, TRADD, TRAF2
Severe acute respiratory syndrome-related coronavirus genes: 3a
Human alphaherpesvirus 1 strain 17 genes: RIR1
Human herpesvirus 5 strain AD169 genes: UL36
Vaccinia virus WR genes: OPG199
Cowpox virus (Brighton Red) genes: OPG199
Influenza A virus (A/Puerto Rico/8/1934(H1N1)) genes: NS

Name of the pathway: Defective RIPK1-mediated regulated necrosis
Reactome R-HSA-9693928

Parent pathway: Diseases of programmed cell death
Child pathways:
- Microbial modulation of RIPK1-mediated regulated necrosis

Receptor Interacting Serine/Threonine Kinase 1 (RIPK1)-mediated regulated necrosis also called necroptosis is an important type of programmed cell death in addition to apoptosis. Necroptosis eventually leads to cell lysis and release of cytoplasmic content into the extracellular region. Necroptosis must be tightly controlled. Disregulated or defective necroptotic cell death is often associated with a tissue damage resulting in an intense inflammatory response. Defects of necroptosis may contribute to various pathological processes, including autoimmune disease, neurodegeneration, multiple cancers, and kidney injury.
PMID: 29593066